Organism: Homo sapiens

Complexes listed under this subunit:
Thyrostimulin: GPHB5, [this subunit] [CellChatDB, CellPhoneDB, ComplexPortal; PMID 12045258, 14755292, 34671318]

Subunit: GPHA2